Organism: Homo sapiens

Regulation collected from pathway and interaction resources:
- ATM (Serine-protein kinase ATM) acts on [this gene product] [SPIKE; PMID 17525332]
- ESR1 (Estrogen receptor) regulates transcription of [this gene product] [HTRIdb; PMID 18414489]
- FOXP3 (Forkhead box protein P3) regulates transcription of [this gene product] [HTRIdb; PMID 20554955]
- Transcription factors without a cited paper, each regulates transcription of [this gene product]: MYC [HOCOMOCO, RegNetwork, TRED, DoRothEA confidence C]
- hsa-miR-197 targets the mRNA of [this gene product] [miRTarBase; PMID 23139153]

Intercellular roles and location: intracellular

Target: NSUN5
Identifier: Q96P11
Protein name: 28S rRNA (cytosine-C(5))-methyltransferase